Organism: Homo sapiens

Regulation collected from pathway and interaction resources:
Binding partners, no direction known: KRTAP10-9 [HuRI, IntAct; PMID 25416956, 32296183]; KRTAP4-12 [HPRD, SPIKE; PMID 16189514, 16713569]; MAP4K5 [SPIKE; PMID 20936779]; MDFI [HPRD, HuRI, IntAct, SPIKE; PMID 16189514, 21516116, 25416956, 27107012, 32296183, 16713569]; MID2 [HuRI, IntAct; PMID 25416956, 32296183]; PJA1 [HPRD, SPIKE; PMID 16169070]; TRAF1 [HuRI, IntAct; PMID 21516116, 25416956, 32296183]

Intercellular roles and location: intracellular

Target: ZNF440
Identifier: Q8IYI8
Protein name: Zinc finger protein 440